Pathway figure: Dapper homolog 1 alpha suppresses metastasis ability of gastric cancer through inhibiting planar cell polarity pathway
Paper: Dapper homolog 1 alpha suppresses metastasis ability of gastric cancer through inhibiting planar cell polarity pathway. Yuegeng Liu, et al. Oncotarget. 2016 Dec 6;7(49):81423-81434. PMC5348403, F4
Text mining of the figure suggests these Homo sapiens genes: DVL2, ITGA1, PLAU, MMP9, ITGA2, MCAM, ITGB3, ITGA3, PDGFB, VEGFA

Caption: Schematic diagram for the molecular basis of DACT1α as a tumor suppressor gene in gastric cancer. Ectopic expression of DACT1α suppressed gastric cancer cell growth was associated with several biological effects: 1) Suppression of PDGFB and VEGFA contributed to dampened cell proliferation and angiogenesis. 3) DACT1α mediated cell spreading adhesion, migration and invasion inhibition were associated with the suppression of ITGA1, ITGA2, ITGA3, ITGB3, MCAM, MMP9 and PLAU.
